Nose-to-brain drug delivery approach: a key to easily accessing the brain for the treatment of Alzheimer's disease
Nose-to-brain drug delivery approach: a key to easily accessing the brain for the treatment of Alzheimer's disease. Amit Alexander, et al. Neural Regen Res. 2018 Dec;13(12):2102-2104. PMC6199953, Figure 1

Drug transport from the nasal cavity to the brain primarily through the neuronal pathway via olfactory and trigeminal sensory neurons and secondly through the systemic circulation.The neuronal pathway is a direct route of drug transfer to the brain while the drug entered into the systemic circulation needs to cross the blood-brain barrier (BBB) (Adapted with permission from Agrawal et al., 2018a).

Candidate Homo sapiens genes, from OCR of the figure and alias matching: AKT1S1, NR4A3
